KIR2DL1: innate immunity interactions
Curated in InnateDB. Organism: Homo sapiens.

Complex of 3 interactors (physical association). surface plasmon resonance, PMID 16141329
Complex of 3 interactors (physical association). two hybrid, PMID 21070852
Complex of 3 interactors (physical association). two hybrid, PMID 21070852; anti tag coimmunoprecipitation, natural killer cell, acute lymphoblastic leukemia cell line, PMID 19828694
Complex of 3 interactors (physical association). two hybrid, PMID 9751747; lex-a dimerization assay, PMID 9751747; anti tag coimmunoprecipitation, natural killer cell, acute lymphoblastic leukemia cell line, PMID 19828694
Complex of 3 interactors (physical interaction). pull down, PMID 9768753; pull down, PMID 11163076; pull down, PMID 12454284; fluorescence polarization spectroscopy, PMID 19858347
Complex of 4 interactors (physical association). anti tag coimmunoprecipitation, T cell, PMID 18574028